A human disease entry

## Genes
- (MPS6) ARSB (arylsulfatase B)

## Pathways
- Glycosaminoglycan degradation (hsa00531)
- Lysosome (hsa04142)

## Networks
- Glycosaminoglycan degradation (nt06012)
- Lysosome (nt06551)

## Drugs
- Galsulfase

The disease described above: Mucopolysaccharidosis type VI
KEGG disease H00131
Also called: Maroteaux-Lamy syndrome
Category: Inherited metabolic disorder, Lysosomal disease

Mucopolysaccharidosis type VI (MPS6) is an autosomal recessive lysosomal storage disorder caused by deficient activity of arylsulfatase B in glycosaminoglycan degradation. The enzyme defect results in the accumulation of dermatan sulfate and chondroitin 4-sulfate in many organs, as well as elevated metabolite levels in urine. This disorder is characterized by normal cognition, coarse faces and dysostosis multiplex, hepatosplenomegaly, and cardiac valve disease.

## Parent group
- Mucopolysaccharidosis
- Lysosomal storage disease

## Classification
- Human diseases in ICD-11 classification > 05 Endocrine, nutritional or metabolic diseases > Metabolic disorders > Inborn errors of metabolism > 5C56  Lysosomal diseases
- Pathway-based classification of diseases > Glycan/glycoprotein metabolism > nt06012  Glycosaminoglycan degradation
- Pathway-based classification of diseases > Cellular processes > nt06551  Lysosome

## Cross-references
- ICD-11: 5C56.33
- MeSH: D009087
- OMIM: 253200

## References
- Heese BA. Current strategies in the management of lysosomal storage diseases. Semin Pediatr Neurol 15:119-26 (2008) doi:10.1016/j.spen.2008.05.005
- Diez-Roux G and Ballabio A. Sulfatases and human disease. Annu Rev Genomics Hum Genet 6:355-79 (2005) doi:10.1146/annurev.genom.6.080604.162334
- Valayannopoulos V et al. Mucopolysaccharidosis VI. Orphanet J Rare Dis 5:5 (2010) doi:10.1186/1750-1172-5-5
- Wicker G et al. Mucopolysaccharidosis VI (Maroteaux-Lamy syndrome). An intermediate clinical phenotype caused by substitution of valine for glycine at position 137 of  arylsulfatase B. J Biol Chem 266:21386-91 (1991) PMID:1718978 [MPS6]
